IL36RN (interleukin 1 family, member 5 (delta))
Signalling relations curated in SPIKE. Organism: Homo sapiens.

- Interacts with: SSBP2 (IP) [PMID 16189514]; ZNF512B (Y2H) [PMID 15231748]; MCM6 (IP) [PMID 16189514]; SMAD3 (Y2H) [PMID 17145710]; SSBP4 (IP) [PMID 16189514]; SKIL (Y2H) [PMID 15231748]